L-alanyl-L-prolylglycine(out) + H(+)(out) = L-alanyl-L-prolylglycine(in) + H(+)(in)
Rhea reaction RHEA:64432

Participants:
- L-alanyl-L-prolylglycine [L-alanyl-L-prolylglycine zwitterion] (outside): CHEBI:155849; formula C10H17N3O4, charge 0; SMILES C[C@H]([NH3+])C(=O)N1CCC[C@H]1C(=O)NCC(=O)[O-]
- H(+) [hydron] (outside): CHEBI:15378; formula H, charge 1; SMILES [H+]
- L-alanyl-L-prolylglycine [L-alanyl-L-prolylglycine zwitterion] (inside): CHEBI:155849; formula C10H17N3O4, charge 0; SMILES C[C@H]([NH3+])C(=O)N1CCC[C@H]1C(=O)NCC(=O)[O-]
- H(+) [hydron] (inside): CHEBI:15378; formula H, charge 1; SMILES [H+]
Reaction SMILES (left to right): C[C@H]([NH3+])C(=O)N1CCC[C@H]1C(=O)NCC(=O)[O-].[H+]>>C[C@H]([NH3+])C(=O)N1CCC[C@H]1C(=O)NCC(=O)[O-].[H+]
Status: approved, transport across a membrane, chemically balanced.
Specific form of: an L-amino acid tripeptide(out) + H(+)(out) = an L-amino acid tripeptide(in) + H(+)(in) (RHEA:64400)

Enzymes curated in Swiss-Prot (5 proteins, 5 organisms):
- Homo sapiens (Human): SLC15A1, Solute carrier family 15 member 1 (P46059; physiological direction left-to-right; experimental; PMID:7896779)
- Canis lupus familiaris (Dog) (Canis familiaris): SLC15A1, Solute carrier family 15 member 1 (Q8WMX5; physiological direction left-to-right; by similarity)
- Mus musculus (Mouse): Slc15a1, Solute carrier family 15 member 1 (Q9JIP7; physiological direction left-to-right; by similarity)
- Oryctolagus cuniculus (Rabbit): SLC15A1, Solute carrier family 15 member 1 (P36836; physiological direction left-to-right; by similarity)
- Rattus norvegicus (Rat): Slc15a1, Solute carrier family 15 member 1 (P51574; physiological direction left-to-right; by similarity)

Literature: PMID:8139693, PMID:7896779
